CDK12 (cyclin-dependent kinase 12)
Signalling relations curated in SPIKE. Organism: Homo sapiens.

Member of: CDKs (family)
Upstream: MYC activates (+) CDK12 by transcription regulation. MYC putative target genes [Zeller 2006, PMID 17093053]
Interacts with: KRTAP9-3 (Y2H) [PMID 17145710, 17353931]; KRT85 (Y2H) [PMID 17145710, 17353931]; KRT31 (Y2H) [PMID 17145710, 17353931]; KRT32 (Y2H) [PMID 17145710, 17353931]